Antimony Sodium Gluconate
Mus musculus, Comparative Toxicogenomics Database, MeSH D000967

Interactions in context:
- [Lovastatin results in decreased activity of ABCC1 protein] which results in increased susceptibility to Antimony Sodium Gluconate (PMID 18056276)
- ICAM1 protein affects the susceptibility to Antimony Sodium Gluconate (PMID 11035738)
- IFNG protein affects the reaction [IL10RA protein affects the susceptibility to Antimony Sodium Gluconate] (PMID 12870129)
- IFNG protein affects the susceptibility to Antimony Sodium Gluconate (PMID 10603400)
- [IFNG protein co-treated with Antimony Sodium Gluconate] results in decreased expression of IL10 mRNA (PMID 9234779)
- [IFNG protein co-treated with Antimony Sodium Gluconate] results in decreased expression of IL4 mRNA (PMID 9234779)
- [IFNG protein co-treated with Antimony Sodium Gluconate] results in increased expression of IL12B mRNA (PMID 9234779)
- [IFNG protein co-treated with Antimony Sodium Gluconate] results in increased expression of NOS2 mRNA (PMID 9234779)
- IL10 protein affects the susceptibility to Antimony Sodium Gluconate (PMID 12379707)
- IL10RA protein affects the susceptibility to Antimony Sodium Gluconate (PMID 12379707, 12870129)
- IL4 protein affects the susceptibility to Antimony Sodium Gluconate (PMID 11069076, 7960131)
- TNFRSF18 protein results in increased susceptibility to Antimony Sodium Gluconate (PMID 20139272)
